Regulon: GlcC regulon
Organism: Pseudomonas mendocina ymp
Source: RegPrecise 3
Regulator type: Transcription factor
Regulation mode: activator (repressor)
Size: 6 genes in 2 operons
Method: comparative genomics reconstruction; positions are relative to the first gene's start codon
Biological process: Glycolate utilization
Effector: Glycolate
Regulator family: GntR/Others
Regulator locus tag: Pmen_0204
Regulog: GlcC - Pseudomonadaceae

Regulated operons:
Operon glcD-glcE-glcF-glcG-glcB
  Sites: AACTGGTCGTACCAGTT at -224 (score 6.1); AACTGGTCATACCAGCA at -115 (score 6)
  glcD (Pmen_0203): Glycolate dehydrogenase (EC 1.1.99.14), subunit GlcD
  glcE (Pmen_0202): Glycolate dehydrogenase (EC 1.1.99.14), FAD-binding subunit GlcE
  glcF (Pmen_0201): Glycolate dehydrogenase (EC 1.1.99.14), iron-sulfur subunit GlcF
  glcG (Pmen_0200): Hypothetical protein GlcG in glycolate utilization operon
  glcB (Pmen_0199): Malate synthase G (EC 2.3.3.9)
Operon glcC
  Sites: TGCTGGTATGACCAGTT at -141 (score 4.7); AACTGGTACGACCAGTT at -32 (score 5.8)
  glcC (Pmen_0204): Glycolate utilization operon transcriptional activator GlcC
